Regulon: ScrR regulon
Species: Streptococcus mitis B6
Database: RegPrecise 3
Biological process: Sucrose utilization
Effector: Sucrose-6-phosphate
Regulator family: LacI
Regulator locus tag: smi_1617
Regulog: ScrR - Streptococcaceae
Regulator type: Transcription factor
Regulation mode: repressor
Size: 4 genes in 2 operons
Method: comparative genomics reconstruction; positions are relative to the first gene's start codon

Regulated operons:
- scrA-scrK. Site: TCTGCAAAACGCTTGACATA at -108 (score 6.2). Genes: scrA (smi_1615): Sucrose-specific PTS system, EIIABC component (EC 2.7.1.69); scrK (smi_1614): Fructokinase (EC 2.7.1.4).
- scrB-scrR. Site: TATGATAAACGTTTGACAGT at -108 (score 6). Genes: scrB (smi_1616): Sucrose-6-phosphate hydrolase (EC 3.2.1.26); scrR (smi_1617): Sucrose utilization regulator ScrR, LacI family.
